Monoacylglycerol lipase ABHD6 (gene ABHD6, UniProt Q9BV23, HMDBP11599); also called 2-arachidonoylglycerol hydrolase, Abhydrolase domain-containing protein 6

Organism: Homo sapiens
EC: 3.1.1.23
Specific function: Has 2-arachidonoylglycerol hydrolase activity (By similarity). May be a regulator of endocannabinoid signaling pathways (By similarity).

Reactions
2-Acylglycerol + Water = Glycerol + Fatty acid (experimental data; R01352)

Associated metabolites
Water; Glycerol

Pathways
Retrograde endocannabinoid signaling (map04723)

Gene Ontology
Biological process: regulation of endocannabinoid signaling pathway; negative regulation of cell migration; long term synaptic depression; metabolic process
Cellular component: integral to membrane; mitochondrion
Molecular function: acylglycerol lipase activity